Pathway figure: Environment–Microbe–Flavor Network Analysis during Pit Fermentation at 0–7 days (A) and 20–30 days (B)
Paper: Process Regulation of Microbial-Driven Aldehyde Metabolism in Sauce-Flavor Baijiu Fermentation. Bo Chen, et al. Foods. 2026 Jan;15(1). PMC12785534, F6

Caption: Environment–Microbe–Flavor Network Analysis during Pit Fermentation at 0–7 days (A) and 20–30 days (B). (p < 0.05, |r| > 0.5). The aldehydes metabolic profile is (1) the metabolic pathway of furfural, (2) the metabolic pathway of benzaldehyde, and (3) the metabolic pathway of phenacetaldehyde (C)
